The awesome lysosome
The awesome lysosome. Andrea Ballabio. EMBO Mol Med. 2016 Feb;8(2):73-76. PMC4734841, F2

Signaling mechanisms that regulate TFEB nuclear translocation. Under normal feeding conditions, TFEB is phosphorylated by mTORC1 on the lysosomal surface and is sequestered in the cytoplasm by 14‐3‐3 proteins. During starvation and physical exercise mTORC1 is inactivated and Ca2+ is released from the lysosome through MCOLN1. This leads to local calcineurin activation and TFEB dephosphorylation. Dephosphorylated TFEB is no longer able to bind 14‐3‐3 proteins and can freely translocate to the nucleus where it transcriptionally activates the lysosomal/autophagic pathway [modified from (Medina et al, )].
